A drug

Properties
Formula: C27H52N3O7P
Exact mass: 561.3543
Mol weight: 561.69

Efficacy
Antiviral, DNA polymeraase inhibitor

Diseases
Human smallpox disease

Targets
Orthopoxvirus DNA polymerase

Pathways of the targets
Viral replication (ko03240)

Metabolism
Enzyme: CYP4F2

Class
Metabolizing enzyme substrate
DG02980  CYP4F2 substrate

The drug described above: Brincidofovir (JAN/USAN)
KEGG drug D10547
Also called: Tembexa (TN)

Classification
Anatomical Therapeutic Chemical (ATC) classification > J ANTIINFECTIVES FOR SYSTEMIC USE > J05 ANTIVIRALS FOR SYSTEMIC USE > J05A DIRECT ACTING ANTIVIRALS > J05AB Nucleosides and nucleotides excl. reverse transcriptase inhibitors > J05AB17 Brincidofovir
Drug groups > Metabolizing enzyme substrate > DG02980  CYP4F2 substrate
Antimicrobials > Antivirals > Genome replication inhibitor > Other inhibitor
Drug metabolizing enzymes and transporters [br08309.html] > Drug metabolizing enzymes

Comment
Active form of prodrug: Cidofovir
ATC code: J05AB17
Product: D10547<US>

Cross-references
CAS: 444805-28-1
PubChem: 254741509
ChEBI: 231032
